Pathway figure: Signaling of insulin during insulin resistance
Paper: Insulin: too much of a good thing is bad. Hubert Kolb, et al. BMC Med. 2020;18:224. PMC7441661, F3

Caption: Signaling of insulin during insulin resistance. During insulin resistance, signaling through AKT kinases is partially impaired. Not all AKT-dependent pathways are affected, as well as other signaling pathways, indicating that insulin resistance is selective. Therefore, hyperinsulinemia, in the presence of insulin resistance, promotes anabolic cell activities via the MEK–ERK pathway and via mTORC1. Although the PI3K/AKT pathway is impaired during insulin resistance, and provides only insufficient translocation of GLUT4 for glucose uptake and deficient activation of eNOS, there appears to be a normal activation of mTORC1. In addition to the anabolic consequences of signaling via the MEK/ERK pathway depicted in the figure, there is enhanced expression of ET-1 and PAI-1 (not shown), as well as inhibition of autophagy and of the nuclear factor Nrf2, which compromises cell constituent turnover and cell defense mechanisms to radical stress, respectively. Hyperinsulinemia downregulates glucose uptake not only via dampening the PI3K/AKT pathway (“insulin resistance”) but also via as yet unknown other pathways
